Organism: Homo sapiens
Source: CellChatDB, pathway

Members (6):
- TAC1, TAC3, TAC4, TACR1, TACR2, TACR3

Category: TAC